Mical1 (MGI:MGI:2385847)
GO-CAM causal activity model. Organism: Mus musculus.

Annotated activities:
- Mical1 has monooxygenase activity [mutant phenotype: PMID 16275926]